Ligand: Propane
Organism: Homo sapiens

Receptors in cell-cell communication lists:
ADORA1 (Adenosine receptor A1): listed by MetaLinksDB; metabolite binding; score 443; score 442
HTR1A (5-hydroxytryptamine receptor 1A): listed by MetaLinksDB; metabolite binding; score 625; score 624
HTR1B (5-hydroxytryptamine receptor 1B): listed by MetaLinksDB; metabolite binding; score 573